Alpha-ketoglutarate permease (kgtP, PA0229)

Organism: Pseudomonas aeruginosa PAO1
Location: Cell inner membrane; Multi-pass membrane protein
General function: Involved in transporter activity
Specific function: Uptake of alpha-ketoglutarate across the boundary membrane with the concomitant import of a cation (symport system)

Reactions
L-cysteine[cytosol] => L-cysteine[periplasm]
an acid[periplasm] => an acid[cytosol]

Metabolites
alpha-Ketoglutarate; Hydrogen ion; Oxoglutaric acid

Gene Ontology
Component: cell part; integral to membrane; intrinsic to membrane; membrane; membrane part
Function: transporter activity
Process: establishment of localization; transmembrane transport; transport